Organism: Mus musculus
Source: PhosphoSitePlus regulatory sites

Modified sites with a known effect (1):
- Y969 phosphorylation: KLQTKPDyLEVLEKT | function: molecular association, regulation | protein binding: gephyrin (induced) | note: regulates synapse development | PMID 31551708

Protein: Slitrk3 (SLIT and NTRK-like family, member 3)
Protein type: Cell surface; Membrane protein, integral
UniProt: Q810B9
